TFIID (TFIID unit of RNA Pol II)
Signalling relations curated in SPIKE. Organism: Homo sapiens.
Initiation of transcription by RNA polymerase II requires the activities of more than 70 polypeptides. The protein that coordinates these activities is the basal transcription factor TFIID, which binds to the core promoter to position the polymerase properly, serves as the scaffold for assembly of the remainder of the transcription complex, and acts as a channel for regulatory signals. TFIID is composed of the TATA-binding protein (TBP) and a group of evolutionarily conserved proteins known as TBP-associated factors or TAFs. 

Complex with members: TBP, TAFs